Compound: Cerivastatin
KEGG compound C07966

## Properties
  Formula: C26H34FNO5
  Exact mass: 459.2421
  Mol weight: 459.55

## Pathways
  Bile secretion (map04976)

## Comment
  Same as: D07661

## Cross-references
  CAS: 145599-86-6
  PubChem: 10167
  ChEBI: 3558
  J-GLOBAL: J934.489F
